# ATP + 2 N1-Hydroxy-N1-succinylcadaverine <=> AMP + Diphosphate + Bisucaberin B
KEGG reaction R13318

Equation
ATP + 2 N1-Hydroxy-N1-succinylcadaverine <=> AMP + Diphosphate + Bisucaberin B

Compounds
  ATP (C00002, C10H16N5O13P3)
  Diphosphate (C00013, H4P2O7)
  AMP (C00020, C10H14N5O7P)
  N1-Hydroxy-N1-succinylcadaverine (C22915, C9H18N2O4)
  Bisucaberin B (C22916, C18H34N4O7)

Pathways
  Biosynthesis of various siderophores (map00975)

Enzymes
  bisucaberin synthase (EC 6.3.2.64)

Orthologs
  bisucaberin synthase / N-hydroxy-cadaverine acylase (bibC, K28685)

Comment
  the first step of two-step reaction (see R13320, R13318+R13319)
